Candidate Homo sapiens genes, from OCR of the figure and alias matching: PDE11A, PDE7B, SNTG2, SGMS1, PDE1C, PDE2A, PDE8A, SGCD, SGCA, PDE10A, PDE7A, PDE3A, PDE1A, SGCB, SGCZ, SNTG1, SLTM, MORN2, PDE6A, PDE6C, DAG1, SNTA1, SNTB1, UTRN, NOS1, DMD, DTNA, DTNB, PDE9A, PDE4C, PDE6B, PDE4D, PDE4A, PDE1B, SGCE, PDE3B, PDE8B, PDE4B, SSPN, UPP1

Caption: Model of pterin-dependent DcpA regulation. A tentative model for DcpA regulation is shown. The model is based on the findings reported here, with details provided in the text. Solid black arrows are enzymatic reactions, dashed arrows are regulatory interactions, and the squiggly arrow is a speculative environmental influence on the putative PruR-pterin (Pt) complex. Red text indicates essential genes in A. tumefaciens. IM, inner membrane; OM, outer membrane; GTs, glycosyl transferases; MoPT, molybdopterin; P-ase, phosphatase.
Paper: A Pterin-Dependent Signaling Pathway Regulates a Dual-Function Diguanylate Cyclase-Phosphodiesterase Controlling Surface Attachment in Agrobacterium tumefaciens. Nathan Feirer, et al. mBio. 2015 Jul-Aug;6(4):e00156-15. PMC4488946, F7
Pathway figure: Pterin-dependent DcpA regulation
